Organism: Mus musculus
Source: PhosphoSitePlus regulatory sites

Modified sites with a known effect (1):
- S179 phosphorylation: ILATEDRsEHLIQTD | function: molecular association, regulation; intracellular localization; phosphorylation | process: autophagy, induced; signaling pathway regulation | protein binding: RIPK1 (induced) | PMID 30511961; 35018428

Protein: Rab9a (RAB9, member RAS oncogene family)
Protein type: G protein; G protein, monomeric; G protein, monomeric, Rab
UniProt: Q9R0M6
